Data on one enzyme class from the literature (BRENDA)
Reaction: (2E,6E)-farnesyl diphosphate + H2O = kunzeaol + diphosphate
Natural substrates and products in Thapsia garganica: (2E,6E)-farnesyl diphosphate + H2O -> kunzeaol + diphosphate [Manczak 2016]
Substrates and products in Thapsia garganica: (2E,6E)-farnesyl diphosphate + H2O -> kunzeaol + diphosphate (product: i.e. 6beta-hydroxygermacra-1(10),4-diene, (1R,2E,6E,10R)-3,7-dimethyl-10-isopropylcyclodeca-2,6-dienol, major product, plus germacrene D, bicyclogermacrene and two more minor products) [Pickel 2012]; radioactive assay method [Manczak 2016]
Metals and ions in Thapsia garganica: Mg2+ (required) [Manczak 2016]
Inhibitors (-) in Thapsia garganica: EDTA (100 mM, complete loss of activity) [Pickel 2012]; EDTA [Manczak 2016]
KM in Thapsia garganica: 0.0026 mM for (2E,6E)-farnesyl diphosphate (pH 7.5, 28°C) [Pickel 2012]; Michaelis-Menten kinetics [Manczak 2016]; 0.00055 mM for (2E,6E)-farnesyl diphosphate (pH 7.5, temperature not specified in the publication) [Manczak 2016]
kcat in Thapsia garganica: 0.03 s-1 for (2E,6E)-farnesyl diphosphate (pH 7.5, 28°C) [Pickel 2012]; 0.29 s-1 for (2E,6E)-farnesyl diphosphate (pH 7.5, temperature not specified in the publication) [Manczak 2016]
kcat/KM in Thapsia garganica: 527.3 mM-1 s-1 for (2E,6E)-farnesyl diphosphate (pH 7.5, temperature not specified in the publication) [Manczak 2016]
Function in Thapsia garganica: physiological function (enzyme is involved in thapsigargin biosynthesis) [Pickel 2012]
Source tissue in Thapsia garganica: root [Pickel 2012]
Subunits in Thapsia garganica: x * 64700, calculated, x * 65000, SDS-PAGE [Pickel 2012]
Molecular weight in Thapsia garganica: 64700 Da (x * 64700, calculated, x * 65000, SDS-PAGE) [Pickel 2012]; 65000 Da (x * 64700, calculated, x * 65000, SDS-PAGE) [Pickel 2012]
pH optimum in Thapsia garganica: 7.5 (assay at) [Manczak 2016]
Cloning in Thapsia garganica: expression in Saccharomyces cerevisiae and Escherichia coli [Pickel 2012]; gene STS2, recombinant overexpression of His6-tagged enzyme in Saccharomyces cerevisiae strain BY4742 and of (YFP)2-tagged enzyme in Saccharomyces cerevisiae [Manczak 2016]
Purification in Thapsia garganica: recombinant His6-tagged enzyme from Saccharomyces cerevisiae strain BY4742 by affinity chromatography [Manczak 2016]

Enzyme: EC 4.2.3.143: kunzeaol synthase.
Class: Lyases > Carbon-oxygen lyases > Acting on phosphates
Synonyms: TgTPS2, TPS2
Protein in Thapsia garganica: studied in [Pickel 2012]; STS2 (K4LMW2) [Manczak 2016]
Names used in Thapsia garganica: TPS2 [Pickel 2012]; STS2 [Manczak 2016]; TgTPS2 [Manczak 2016]

References:
[Pickel 2012] Pickel, B.; Drew, D.P.; Manczak, T.; Weitzel, C.; Simonsen, H.T.; Ro, D.K. Identification and characterization of a kunzeaol synthase from Thapsia garganica: implications for the biosynthesis of the pharmaceutical thapsigargin (2012), Biochem. J., 448, 261-271.
[Manczak 2016] Manczak, T.; Simonsen, H.T. Insight into biochemical characterization of plant sesquiterpene synthases (2016), Anal. Chem. Insights, 11, 1-7 .